5-dehydro-D-gluconate:NADP+ 2-oxidoreductase
KEGG reaction R08879

[Equation]
5-Dehydro-D-gluconate + NADP+ <=> 2,5-Didehydro-D-gluconate + NADPH + H+

[Compounds]
  NADPH (C00005, C21H30N7O17P3)
  NADP+ (C00006, C21H29N7O17P3)
  H+ (C00080, H)
  5-Dehydro-D-gluconate (C01062, C6H10O7)
  2,5-Didehydro-D-gluconate (C02780, C6H8O7)

[Substrate-product pairs]
  NADPH / NADP+ (RC00001)
  5-Dehydro-D-gluconate / 2,5-Didehydro-D-gluconate (RC00084)

[Enzymes]
  gluconate 2-dehydrogenase (EC 1.1.1.215)

[Cross-references]
  RHEA: 27637
